Luprostiol (INN)
KEGG drug D08151
Also called: Prosolvin (TN)

Properties:
- Formula: C21H29ClO6S
- Exact mass: 444.1373
- Mol weight: 444.97

Efficacy:
- Oxytocic

Comment:
- prostaglandin F2alpha analog

Cross-references:
- CAS: 67110-79-6
- PubChem: 96024841
- LigandBox: D08151
